Limonoid biosynthetic pathway and its structural diversity in neem and chinaberry
Comparative genomics provides insights into the biogeographic and biochemical diversity of meliaceous species. Jia Liu, et al. Nat Commun. 2025;16(NA). PMC11914090, F1

a Proposed limonoid biosynthetic pathway and its structural diversity in neem (A. indica) and chinaberry (M. azedarach). Specifically, neem limonoids are mainly C-ring open types, whereas chinaberry limonoids are usually acetylized towards C12-OH. b Representative limonoid substrates (bottom left) and their acetylated products in chinaberry (bottom right)
